Metabolic pathway and regulation visualized by KEGG under phosphate-deprived stress
Global Metabolic Regulation of the Snow Alga Chlamydomonas nivalis in Response to Nitrate or Phosphate Deprivation by a Metabolome Profile Analysis. Na Lu, et al. Int J Mol Sci. 2016 May;17(5):694. PMC4881520, F7

Metabolic pathway and regulation visualized by KEGG under phosphate-deprived stress. Direct connections between the metabolites are indicated with solid line arrows, and putative connections between the metabolites are indicated with dash line arrows. The red words in red solid line boxes represent an increase in the abundance of the responding biomarkers, the blue words in blue dash line boxes represent a decrease in the abundance, and the black words represent no significant change. The percentages represent the change rates of the responding biomarkers by up- or down-regulation.
